MNXR158761: Acyl Coenzyme A:Cholesterol O-Acyltransferase

Reaction: Cholesterol-Ester-9,12,15,18-Tetraco (MNXM1092256) + CoA (MNXM727276) = (9Z,12Z,15Z,18Z)-tetracosatetraenoyl-CoA (MNXM1104014) + cholesterol (MNXM726122)
Not balanced or not checked.
Compounds:
- Cholesterol-Ester-9,12,15,18-Tetraco (MNXM1092256; biggM:M01483)
- CoA (MNXM727276; chebi:57287), C21H32N7O16P3S, charge -4, SMILES CC(C)(COP(=O)([O-])OP(=O)([O-])OC[C@H]1O[C@@H](N2C=NC3=C2N=CN=C3N)[C@H](O)[C@@H]1OP(=O)([O-])[O-])[C@@H](O)C(=O)NCCC(=O)NCCS
- (9Z,12Z,15Z,18Z)-tetracosatetraenoyl-CoA (MNXM1104014; chebi:74087), C45H70N7O17P3S, charge -4, SMILES CCCCC/C=C\C/C=C\C/C=C\C/C=C\CCCCCCCC(=O)SCCNC(=O)CCNC(=O)[C@H](O)C(C)(C)COP(=O)([O-])OP(=O)([O-])OC[C@H]1O[C@@H](N2C=NC3=C2N=CN=C3N)[C@H](O)[C@@H]1OP(=O)([O-])[O-]
- cholesterol (MNXM726122; chebi:16113), C27H46O, charge 0, SMILES CC(C)CCC[C@@H](C)[C@H]1CC[C@H]2[C@@H]3CC=C4C[C@@H](O)CC[C@]4(C)[C@H]3CC[C@]12C

The same reaction in each source database:
- BiGG HMR_3678 (Acyl Coenzyme A:Cholesterol O-Acyltransferase): Coenzyme A + Cholesterol-Ester-9,12,15,18-Tetraco = Chsterol c + Tetracosatetraenoyl coenzyme A
